Organism: Homo sapiens
Source: DisGeNet, disease

Members (6):
1. BRAF, HRAS, KRAS, MAP2K1, MAP2K2, PTPN11

Category: Cardio-facio-cutaneous syndrome